Copper
Piaractus mesopotamicus, Comparative Toxicogenomics Database, MeSH D003300

Copper results in increased expression of protein:
- MT (PMID 20213433)
